Reactions and enzymes of one metabolic pathway
- Kdo2-lipid IVA acyltransferase (EC 2.3.1.241) [Escherichia coli K-12 lpxL]: a fatty acyl-[acyl-carrier protein] + 3-deoxy-alpha-D-manno-oct-2-ulopyranosyl-(2->4)-3-deoxy-alpha-D-manno-oct-2-ulopyranosyl-(2->6)-2-deoxy-2-([(3R)-3-hydroxyacyl]amino)-3-O-[(3R)-3-hydroxyacyl]-4-O-phospho-beta-D-glucopyranosyl-(1->6)-2-deoxy-3-O-[(3R)-3-hydroxyacyl]-2-([(3R)-3-hydroxyacyl]amino)-1-O-phospho-alpha-D-glucopyranose = 3-deoxy-alpha-D-manno-oct-2-ulopyranosyl-(2->4)-3-deoxy-alpha-D-manno-oct-2-ulopyranosyl-(2->6)-2-deoxy-2-([(3R)-3-(acyloxy)acyl]amino)-3-O-[(3R)-3-hydroxyacyl]-4-O-phospho-beta-D-glucopyranosyl-(1->6)-2-deoxy-3-O-[(3R)-3-hydroxyacyl]-2-([(3R)-3-hydroxyacyl]amino)-1-O-phosphono-alpha-D-glucopyranose + an [acyl-carrier protein] 
   note: natural substrates, generic, protein
   ids: MetaCyc RXN-22488; BRENDA BR51108
- acyl-Kdo2-lipid IVA acyltransferase (EC 2.3.1.243) [Escherichia coli K-12 lpxM]: a fatty acyl-[acyl-carrier protein] + 3-deoxy-alpha-D-manno-oct-2-ulopyranosyl-(2->4)-3-deoxy-alpha-D-manno-oct-2-ulopyranosyl-(2->6)-2-deoxy-2-([(3R)-3-(acyloxy)acyl]amino)-3-O-[(3R)-3-hydroxyacyl]-4-O-phospho-beta-D-glucopyranosyl-(1->6)-2-deoxy-3-O-[(3R)-3-hydroxyacyl]-2-([(3R)-3-hydroxyacyl]amino)-1-O-phosphono-alpha-D-glucopyranose = 3-deoxy-alpha-D-manno-oct-2-ulopyranosyl-(2->4)-3-deoxy-alpha-D-manno-oct-2-ulopyranosyl-(2->6)-2-deoxy-2-([(3R)-3-(acyloxy)acyl]amino)-3-O-[(3R)-3-(acyloxy)acyl]-4-O-phospho-beta-D-glucopyranosyl-(1->6)-2-deoxy-3-O-[(3R)-3-hydroxyacyl]-2-([(3R)-3-hydroxyacyl]amino)-1-O-phospho-alpha-D-glucopyranose + an [acyl-carrier protein]
   note: natural substrates, generic, protein
   ids: MetaCyc RXN-22489; BRENDA BR51110
Gene names in square brackets are Swiss-Prot proteins with that EC number.

Pathway: (Kdo)2-lipid A biosynthesis (generic) (MetaCyc pathway; reactions matched in BKMS-react)